A drug

[Properties]
  Formula: C21H18ClNO6
  Exact mass: 415.0823
  Mol weight: 415.82

[Efficacy]
  Analgesic, Anti-inflammatory, Antipyretic, COX inhibitor

[Targets]
  PTGS1 (COX1)
  PTGS2 (COX2)

[Pathways of the targets]
  Arachidonic acid metabolism (hsa00590)

[Class]
  Anti-inflammatory
  DG01504  Nonsteroidal anti-inflammatory drug (NSAID)
  DG01906  Anti-inflammatory drug, acetic acid derivatives
  DG01899  Anti-inflammatory drug, indoleacetic acid derivative

This drug is Acemetacin (JP18/INN).
KEGG drug D01582
Also called: Rantudil (TN)

[Classification]
  Anatomical Therapeutic Chemical (ATC) classification > M MUSCULO-SKELETAL SYSTEM > M01 ANTIINFLAMMATORY AND ANTIRHEUMATIC PRODUCTS > M01A ANTIINFLAMMATORY AND ANTIRHEUMATIC PRODUCTS, NON-STEROIDS > M01AB Acetic acid derivatives and related substances > M01AB11 Acemetacin
  Therapeutic category of drugs in Japan > 1  Agents affecting nervous system and sensory organs > 11  Agents affecting central nervous system > 114  Antipyretics and analgesics, anti-inflammatory agents > 1145  Indomethacins
  Drug groups > Anti-inflammatory > DG01504  Nonsteroidal anti-inflammatory drug (NSAID) > DG01906  Anti-inflammatory drug, acetic acid derivatives > DG01899  Anti-inflammatory drug, indoleacetic acid derivative
  Drug classes > Anti-inflammatory > DG01504  Nonsteroidal anti-inflammatory drug (NSAID)
  Target-based classification of drugs > Enzymes > Oxidoreductases (EC1) > Prostaglandin synthase > PTGS1 (COX1)
  Target-based classification of drugs > Enzymes > Oxidoreductases (EC1) > Prostaglandin synthase > PTGS2 (COX2)
  Drugs listed in the Japanese Pharmacopoeia > Chemicals
  Prodrugs [br08324.html]

[Comment]
  Indole acetic acid derivative
  Active form of prodrug: Indometacin
  Therapeutic category: 1145
  ATC code: M01AB11
  Product: D01582<JP>

[Cross-references]
  CAS: 53164-05-9
  PubChem: 7848645
  ChEBI: 31162
  LigandBox: D01582
  NIKKAJI: J3.194A
